Pathway figure: Comparison of chloroethylmalonyl-CoA and ethylmalonyl-CoA biosynthetic pathways
Paper: Biosynthesis of the salinosporamide A polyketide synthase substrate chloroethylmalonyl-coenzyme A from S-adenosyl-l-methionine. Alessandra S. Eustáquio, et al. Proc Natl Acad Sci U S A. 2009 Jul 28;106(30):12295-12300. PMC2718359, F3

Caption: Comparison of chloroethylmalonyl-CoA and ethylmalonyl-CoA biosynthetic pathways. (A) Proposed pathway to chloroethylmalonyl-CoA as a PKS extender unit in salinosporamide A biosynthesis. (B) The corresponding ethylmalonyl-CoA moiety in salinosporamide B is derived from acetate (). Crotonyl-CoA carboxylase/reductase (CCR) is a key enzyme in the ethylmalonyl-CoA pathway ().
